Pathway figure: Lecithin:Cholesterol Acyltransferase: From Biochemistry to Role in Cardiovascular Disease
Paper: Lecithin:Cholesterol Acyltransferase: From Biochemistry to Role in Cardiovascular Disease. Xavier Rousset, et al. Curr Opin Endocrinol Diabetes Obes. ;16(2):163-171. PMC2910390, F1
Candidate Homo sapiens genes, from OCR of the figure and alias matching: LCAT

Caption: Pre-beta HDL produced, as a consequence of the interaction of apoA-I with the ABCA1 transporter on the liver, obtains additional phospholipid and cholesterol from ABCA1 transporters on peripheral cells, such as macrophages. In addition, HDL can acquire more lipid by other mechanisms, such as from the ABCG1 transporter, the SR-BI receptor or by an aqueous diffusion process. Cholesterol removed from cells by HDL is converted to cholesteryl esters by LCAT, which transforms pre-beta HDL to alpha-HDL. Cholesterol can be directly returned to the liver after uptake by the SR-BI receptor or after transfer to apoB-containing lipoproteins by CETP. Phospholipid transfer protein (PLTP) and hepatic lipase (HL) promote the interconversion alpha-HDL and pre-beta HDL.
